A lipid-related gene of Macaca mulatta (LIPID MAPS Proteome Database).

Similarity: Contains START domain.
GO function: phosphatidylcholine binding (IEA)
GO process: cholesterol metabolic process (IEA); phospholipid transport (IEA)
Domains: START-like domain; START_lipid-bd_dom

This is PCTP, phosphatidylcholine transfer protein (Macaca mulatta).